Possible Homo sapiens genes, matched automatically to the figure's text: FAS, FADD, BID, BAX

Caption: Extrinsic and intrinsic pathways of apoptosis. In the extrinsic pathway, Fas ligand or TGF-β binds to its receptor, which is bound by FADD. This activates Caspase 8, which activates the effector Caspases 3, 6, and 7. These caspases all lead to apoptosis. Caspase 8 also activates Bid, a protein that turns on BAX and Bak. The intrinsic pathway also triggers these same proteins by working through BH3-only proteins. BAX and Bak increase the permeability of the mitochondrial membrane, releasing Cytochrome C. This protein activates Caspase 9, which activates the same effector caspases, causing apoptosis. Bcl-2 inhibits this pathway by blocking the activation of BAX and Bak, while IAPs inhibit Caspases 3, 6, 7, and 9.
Paper: Epigenetics and Signaling Pathways in Glaucoma. Angela C. Gauthier, et al. Biomed Res Int. 2017;2017:5712341. PMC5292191, Figure 2
Pathway figure: Extrinsic and intrinsic pathways of apoptosis
